Pathway: selenocysteinyl-tRNA(Sec) biosynthesis
Organism: Yersinia enterocolitica serotype O:8 / biotype 1B (strain NCTC 13174 / 8081)

Class: Aminoacyl-tRNA biosynthesis

Sub-pathway: L-seryl-tRNA(Sec) from L-serine and tRNA(Sec)
Step 1 of 1: Serine--tRNA ligase, gene serS (YE1528), UniProt A1JMG0, EC 6.1.1.11
  tRNA(Ser) + L-serine + ATP = L-seryl-tRNA(Ser) + AMP + diphosphate + H(+) [RHEA:12292]
  tRNA(Sec) + L-serine + ATP = L-seryl-tRNA(Sec) + AMP + diphosphate + H(+) [RHEA:42580]
  Location: Cytoplasm
  Function: Catalyzes the attachment of serine to tRNA(Ser). Is also able to aminoacylate tRNA(Sec) with serine, to form the misacylated tRNA L-seryl-tRNA(Sec), which will be further converted into selenocysteinyl-tRNA(Sec).
  Evidence for the pathway: by sequence model

Sub-pathway: selenocysteinyl-tRNA(Sec) from L-seryl-tRNA(Sec) (bacterial route)
Step 1 of 1: L-seryl-tRNA(Sec) selenium transferase, gene selA (YE4131), UniProt A1JT25, EC 2.9.1.1
  L-seryl-tRNA(Sec) + selenophosphate + H(+) = L-selenocysteinyl-tRNA(Sec) + phosphate [RHEA:22728]
  Cofactors: pyridoxal 5'-phosphate
  Location: Cytoplasm
  Evidence for the pathway: by sequence model
